Ortholog: merozoite surface protein 8
KEGG ortholog K13844
Symbol: MSP8

Pathways:
* Malaria (map05144)

References:
* Black CG et al. Merozoite surface protein 8 of Plasmodium falciparum contains two epidermal growth factor-like domains. Mol Biochem Parasitol 114:217-26 (2001) PMID:11378201
